LIN37 (Homo sapiens): relations recorded in Comparative Toxicogenomics Database
Pathway Commons computed the links between genes from records about chemicals. Many just mean that two genes share a chemical or a treatment in the cited papers.

LIN37 is affected by (+)-catechin [PMID 24763279]; 17beta-estradiol [PMID 23019147, 32145629, 32622090]; 4,4'-sulfonyldiphenol [PMID 27685785]; Aflatoxin B2 alpha [PMID 30157460]; CGP 52608 [PMID 28238834]; FR900359 [PMID 37730182]; N(alpha)-methyl-L-tryptophan [PMID 31054353]; benzo[a]pyrene [PMID 30157460]; bis(2-ethylhexyl) phthalate [PMID 31163220]; bisphenol A [PMID 32981897]; cisplatin [PMID 27392435, 27594783]; coumarin [PMID 35688186]; cyclosporin A [PMID 20106945, 25562108]; ethyl methanesulfonate [PMID 23649840]; formaldehyde [PMID 23649840]; hydralazine [PMID 17183730]; methyl methanesulfonate [PMID 23649840]; methylarsonous acid [PMID 23487506]; paracetamol [PMID 22230336, 33387578]; urethane [PMID 28818685]; valproic acid [PMID 17183730, 25979313, 29154799].
LIN37 is in a complex with RORA.